Fadd (MGI:MGI:109324)
Organism: Mus musculus
Type: Gene Ontology causal activity model

Annotated activities:
- Fadd acts causally upstream of or within negative regulation of necroptotic process [genetic interaction: PMID 22089168]
- Fadd acts causally upstream of or within motor neuron apoptotic process [mutant phenotype: PMID 13679421]
- Fadd acts causally upstream of or within extrinsic apoptotic signaling pathway in absence of ligand [mutant phenotype: PMID 13679421]
- Fadd acts causally upstream of or within positive regulation of extrinsic apoptotic signaling pathway [genetic interaction: PMID 22675671]
- Fadd acts causally upstream of or within extrinsic apoptotic signaling pathway [genetic interaction: PMID 16183742]
- Fadd has protein binding; input Pidd1 [physical interaction: PMID 16183742]
- Fadd has protein binding; input Fcmr [physical interaction: PMID 15632112]